Ligand: Tph1
Organism: Mus musculus
Protein name: Tryptophan 5-hydroxylase 1

Receptors in cell-cell communication lists:
- Htr1a (5-hydroxytryptamine receptor 1A): listed by Cain 2020, LIANA mouse consensus, NicheNet v1, OmniPath ligrecextra; stimulation; PMID 32196115, 10953292
- Htr1b (5-hydroxytryptamine receptor 1B): listed by Cain 2020, LIANA mouse consensus, NicheNet v1, OmniPath ligrecextra; stimulation; PMID 32196115, 10953292
- Htr1d (5-hydroxytryptamine receptor 1D): listed by Cain 2020, LIANA mouse consensus, NicheNet v1, OmniPath ligrecextra; stimulation; PMID 32196115
- Htr1f (5-hydroxytryptamine receptor 1F): listed by Cain 2020, LIANA mouse consensus, NicheNet v1, OmniPath ligrecextra; stimulation; PMID 32196115, 10953292
- Htr2a (5-hydroxytryptamine receptor 2A): listed by Cain 2020, LIANA mouse consensus, NicheNet v1, OmniPath ligrecextra; stimulation; PMID 32196115, 10953292
- Htr2b (5-hydroxytryptamine receptor 2B): listed by Cain 2020, LIANA mouse consensus, NicheNet v1, OmniPath ligrecextra; stimulation; PMID 32196115, 10953292
- Htr2c (5-hydroxytryptamine receptor 2C): listed by Cain 2020, LIANA mouse consensus, NicheNet v1, OmniPath ligrecextra; stimulation; PMID 32196115, 10953292
- Htr4 (5-hydroxytryptamine receptor 4): listed by Cain 2020, LIANA mouse consensus, NicheNet v1, OmniPath ligrecextra; stimulation; PMID 32196115, 10953292
- Htr5a (5-hydroxytryptamine receptor 5A): listed by Cain 2020, LIANA mouse consensus, NicheNet v1, OmniPath ligrecextra; stimulation; PMID 32196115, 10953292
- Htr6 (5-hydroxytryptamine receptor 6): listed by Cain 2020, LIANA mouse consensus, NicheNet v1, OmniPath ligrecextra; stimulation; PMID 32196115, 10953292
- Htr7 (5-hydroxytryptamine receptor 7): listed by Cain 2020, LIANA mouse consensus, NicheNet v1, OmniPath ligrecextra; stimulation; PMID 32196115, 10953292